Complex: Phosphatidylinositol 3-kinase complex, class III, ATG14 variant
Organism: Mus musculus
Complex Portal accession: CPX-75
Also called: PI3-kinase complex; 1-phosphatidylinositol 3-kinase complex; PtdIns-3-kinase complex; ATP:1-phosphatidyl-1D-myo-inositol 3-phosphotransferase complex; PI3K complex; PIK3C3-C1 complex; PK3C3-PI3R4-BECN1-BAKOR complex; phosphoinositide 3-kinase complex
Assembly: Heterotetramer

A phosphatidylinositol 3-kinase complex that specifically phosphorylates 1-phosphatidyl-1D-myo-inositol(1-) (CHEBI:57880 ) in an ATP- and Mn(2+)-dependent manner. Plays a key role in initiation and maturation of autophagosomes, involved in the transport of lysosomal enzyme precursors to lysosomes, required for transport from early to late endosomes.

Gene Ontology: 1-phosphatidylinositol-3-kinase activity (GO:0016303); ATP binding (GO:0005524); autophagic vacuole maturation (GO:0097352); phosphatidylinositol-3-phosphate biosynthetic process (GO:0036092); early endosome to late endosome transport (GO:0045022); regulation of macroautophagy (GO:0016241); protein targeting to lysosome (GO:0006622); phosphatidylinositol 3-kinase complex, class III (GO:0035032)

Components:
manganese(2+) (CHEBI:29035)
Becn1 (Beclin-1, UniProt O88597), 1 copy
Pik3c3 (Phosphatidylinositol 3-kinase catalytic subunit type 3, UniProt Q6PF93), 1 copy
Atg14 (Beclin 1-associated autophagy-related key regulator, UniProt Q8CDJ3), 1 copy
Pik3r4 (Phosphoinositide 3-kinase regulatory subunit 4, UniProt Q8VD65), 1 copy

Ligands: specific substrate: 1-phosphatidyl-1D-myo-inositol(1−) (CHEBI:57880)
EC: 2.7.1.137
Evidence: biological system reconstruction evidence based on orthology evidence used in manual assertion (ECO:0005544)
References: PMID 16467569